EC 3.6.99.B1: aminophospholipid translocase (BRENDA)
Reaction: bidirectional NEM-insensitive transbilayer flipping of glycerophospholipids in the endoplasmic reticulum and at the cell surface without requiring energy supply by ATP hydrolysis
Class: Hydrolases > Acting on acid anhydrides > 3.6.99.B1 aminophospholipid translocase
Synonyms: aminophospholipid flippase, aminophospholipid scramblase, aminophospholipid translocase, aminophospholipid transporter, APLT, ATP-independent flippase, ATP-independent long-chain phosphatidylcholine translocator, Dnf1p, Dnf2p, energy-independent lipid flippases, flippase, glycerophospholipid flippase, inward-directed phospholipid translocase, M5-DLO flippase, Man5GlcNAc2-PP-dolichol flippase, More, MurJ, MviN, P type aminophospholipid transporter, peptidoglycan lipid II flippase, phospholipid flippase, phospholipid scramblase, phospholipid scramblase 1, phospholipid scramblase 3, phospholipid scrambling activity, phospholipid translocase, PL scramblase, PLS3, PLSCR1, PLSCR2, PLSCR3, PLSCR4, scramblase, SCRM-1, TAT-1